Paracrine interaction between Beta-cells and D-cells
δ-Cells: The Neighborhood Watch in the Islet Community. Rui Gao, et al. Biology (Basel). 2021 Feb;10(2):74. PMC7909827, F3

Paracrine interaction between β-cells and δ-cells. (A) δ-cells are directly coupled to β-cells via gap junction. (B) Insulin (grey) secreted by β-cells promotes somatostatin secretion via stimulation of sodium-dependent glucose cotransporter 2 (SGLT2). Na+-dependent glucose uptake induced by SGLT2 triggers a small depolarizing current and leads to action potential firing and opening of VGCC. (C) Urocortin3 (Ucn3, green, co-secreted with insulin, which is marked as grey) potentiates somatostatin release by activating type 2 corticotropin releasing hormone receptor (Crhr2) on δ-cells. The action of Ucn3 is mediated through both the cAMP-dependent pathway and epigenetic regulation of a super-complex comprising cullin 4B-RING E3 ligase (CRL4B) and polycomb repressive complex 2 (PRC2). In response to Ucn3 stimulation, the decreased expression of cullin 4B (CUL4B) and subunit histone-lysine N-methyltransferase EZH2 releases the repressive role of the CRL4B-PRC2 complex in the expression of Cav1.2 and adenylyl cyclase 6 (AC6), thereby increasing levels for second messengers Ca2+ and cAMP and ultimately leading to increased somatostatin secretion. (D) γ-Aminobutyric acid (GABA, yellow, co-secreted with insulin, which is marked as grey), via GABAA receptors (GABAARs), induces membrane depolarization and facilitates Ca2+ entry via VGCCs. (E) Upon serotonin (purple, co-secreted with insulin, which is marked as grey) binding, 5-hydroxytryptamine receptor 5A (5-HT5A receptor) signals via Gαi to inhibit AC, thus diminishing intracellular cAMP and inhibiting somatostatin secretion. (F) The downstream signaling of somatostatin (SST, red) activation of somatostatin receptor (SSTR) on β-cells involves activating the coupled Gαi protein leading to decreased cytoplasmic levels of cAMP; hyperpolarizing the membrane potential and inhibiting action potential firing via G protein-coupled inwardly rectifying K+ (GIRK) channels; inhibiting Ca2+ influx through voltage-gated P/Q-type Ca2+ channels. RyR3, ryanodine receptor 3; cAMP, cyclic AMP; PKA, protein Kinase A; sER, smooth endoplasmic reticulum; INS, insulin; SST, somatostatin. Created by BioRender.com.

Automatic matches of the figure's words to Homo sapiens gene names (unchecked): INS, UCN3, SST, GAA, CA1, RYR3, CUL4B, DDB1, HHEX
Automatic matches of the figure's words to Mus musculus gene names (unchecked): ac, Ucn3, Sst, Gaa, Ryr3, Ezh2, Cul4b, Ddb1, Hhex
